Furocoumarins
Homo sapiens, Comparative Toxicogenomics Database, MeSH D011564

Furocoumarins results in decreased activity of protein:
- CYP3A4 (PMID 15969491)
